Operon: ampH
Organism: Escherichia coli K-12 MG1655
Source: RegulonDB 14.5
Location: 395130-396287, reverse strand
Promoter sequences: the transcription start is the capital letter

Genes in order:
1. ampH (b0376): peptidoglycan DD-carboxypeptidase/peptidoglycan DD-endopeptidase

Transcription units:
- ampH, from promoter ampHp2, start -32 from ampH, sequence acactattattgcactaattcgccctttgcaatctatcaatgagtagtataaatacgctcAgttaccttcattcaatctat. Weak evidence.
- ampH, from promoter ampHp1, start -76 from ampH, sequence ggtgagcaggaaaaagatcgtgtttacgcgccgttacgtttttaacactattattgcactAattcgccctttgcaatctat. Weak evidence.
